alpha-D-Aldose 1-phosphate
KEGG compound C00991
Also called: beta-L-Aldose 1-phosphate; Monosaccharide 1-phosphate

Reactions
* ADP + alpha-D-Aldose 1-phosphate <=> Orthophosphate + ADP-aldose (R03142, EC 2.7.7.36)
* NDP + alpha-D-Aldose 1-phosphate <=> Orthophosphate + NDP-aldose (R03143, EC 2.7.7.37)
* Nucleoside triphosphate + alpha-D-Aldose 1-phosphate <=> Diphosphate + NDP-hexose (R03149, EC 2.7.7.28)
* ADP-sugar + H2O <=> AMP + alpha-D-Aldose 1-phosphate (R03570, EC 3.6.1.21)
* UDP-sugar + H2O <=> UMP + alpha-D-Aldose 1-phosphate (R03986, EC 3.6.1.45)
* UTP + alpha-D-Aldose 1-phosphate <=> Diphosphate + UDP-sugar (R08845, EC 2.7.7.64)

Comment
* Generic compound in reaction hierarchy
* Both alpha-D-aldose and beta-L-aldose usually have the same anomeric configuration

Cross-references
* PubChem: 4237
